Relations of Homo sapiens alpha-D-Glcp-(1->4)-alpha-D-Glcp-(1->4)-alpha-D-Glcp-(1->4)-D-Glcp in HumanCyc, through Pathway Commons
These relations were computed from reaction records, so a cited paper may support only one of the underlying steps.

alpha-D-Glcp-(1->4)-alpha-D-Glcp-(1->4)-alpha-D-Glcp-(1->4)-D-Glcp is produced from glycogens; hydrogenphosphate.